Data on one enzyme class from the literature (BRENDA) (part 2 of 17)
Reaction: stearoyl-CoA + 2 ferrocytochrome b5 + O2 + 2 H+ = oleoyl-CoA + 2 ferricytochrome b5 + 2 H2O

Reaction and mechanism:
- stearoyl-CoA + 2 ferrocytochrome b5 + O2 + 2 H+ = oleoyl-CoA + 2 ferricytochrome b5 + 2 H2O (SSI2 gene encodes a member of a family of soluble fatty acid desaturases); Arabidopsis sp. [Kachroo 2001]
- stearoyl-CoA + 2 ferrocytochrome b5 + O2 + 2 H+ = oleoyl-CoA + 2 ferricytochrome b5 + 2 H2O (cold exposure leads to an induced activity, in vivo cooling causes an activity induction of up to 15 to 30fold. Increase of desaturase synthesis by means of activated gene transcription. Transfer of cells to 10°C causes a smaller increase in activity compared to cells maintained at 30°C); Cyprinus carpio [Macartney 1996]
- stearoyl-CoA + 2 ferrocytochrome b5 + O2 + 2 H+ = oleoyl-CoA + 2 ferricytochrome b5 + 2 H2O (cytochrome b5, cytochrome b5 reductase and lipid and/or detergent are needed for all assays. A cis-hydrogen abstraction mechanism is involved in desaturation); Rattus norvegicus [Strittmatter 1978]
- stearoyl-CoA + 2 ferrocytochrome b5 + O2 + 2 H+ = oleoyl-CoA + 2 ferricytochrome b5 + 2 H2O (electron flow from NADH to cytochrome b5, via cytochrome b5 reductase. Different types of acyl-CoA desaturation show immunological differences); Rattus norvegicus [Fujiwara 1983]
- stearoyl-CoA + 2 ferrocytochrome b5 + O2 + 2 H+ = oleoyl-CoA + 2 ferricytochrome b5 + 2 H2O (existence of three highly homologous isoforms: SCD1, SCD2 and SCD3 which show different substrate specificities, here SCD1 is mainly analysed); Mus musculus [Miyazaki 2001]
- stearoyl-CoA + 2 ferrocytochrome b5 + O2 + 2 H+ = oleoyl-CoA + 2 ferricytochrome b5 + 2 H2O (incorporation of fatty acid into phospholipid. Enzyme may contain an essential thiol group. Endogenous saturated phospholipid is desaturated rapidly in all experiments in contrast with exogenous saturated phospholipid, which generally is not desaturated); Psychrobacter urativorans [Foot 1983]
- stearoyl-CoA + 2 ferrocytochrome b5 + O2 + 2 H+ = oleoyl-CoA + 2 ferricytochrome b5 + 2 H2O (increase of activity induced by cold is preceded by the activation of latent desaturase, probably by a posttranslational mechanism. Amounts of desaturase transcript are increased as a result of cold-induced gene transcription); Cyprinus carpio [Tiku 1996]
- stearoyl-CoA + 2 ferrocytochrome b5 + O2 + 2 H+ = oleoyl-CoA + 2 ferricytochrome b5 + 2 H2O (introduction of double bond at position 9); Gallus gallus [Prasad 1979]
- stearoyl-CoA + 2 ferrocytochrome b5 + O2 + 2 H+ = oleoyl-CoA + 2 ferricytochrome b5 + 2 H2O (introduction of double bonds at fixed positions from the carboxyl group of the fatty acid. D-hydrogen atoms are removed during desaturation. Mixed-function oxidase, acting via hydroxy acid intermediates. Acetyl-CoA desaturase, carboxylase and fatty acid synthetase are all controlled together as a unit and influenced by dietary components); Rattus norvegicus [Jeffcoat 1977b]
- stearoyl-CoA + 2 ferrocytochrome b5 + O2 + 2 H+ = oleoyl-CoA + 2 ferricytochrome b5 + 2 H2O (isolation of a third fatty acid DELTA9-desaturase. Higher activity with longer chain fatty acid substrates. Desaturase expression is induced significantly by increasing the ratio of carbon to nitrogen); Mortierella alpina [MacKenzie 2002]
- stearoyl-CoA + 2 ferrocytochrome b5 + O2 + 2 H+ = oleoyl-CoA + 2 ferricytochrome b5 + 2 H2O (it is suggested that in HepG2 cells the trans-10,cis-12 conjugated linoleic acid isomer regulates human desaturase activity mainly by a posttranslational mechanism); Homo sapiens [Choi 2001]
- stearoyl-CoA + 2 ferrocytochrome b5 + O2 + 2 H+ = oleoyl-CoA + 2 ferricytochrome b5 + 2 H2O (multienzyme, insertion of a double bond in 9,10 position); Rattus norvegicus [Jones 1981]
- stearoyl-CoA + 2 ferrocytochrome b5 + O2 + 2 H+ = oleoyl-CoA + 2 ferricytochrome b5 + 2 H2O (presence of an unusual microsomal electron transport system associated with the desaturase); Fusarium oxysporum [Wilson 1978]
- stearoyl-CoA + 2 ferrocytochrome b5 + O2 + 2 H+ = oleoyl-CoA + 2 ferricytochrome b5 + 2 H2O (presence of two desaturase genes, isomers CDS1 and CDS2. Cooling treatment of carp causes significant changes to the activity of the DELTA9-desaturase. Modest cooling of carp shows an increase in acticity without any increase in the amount of desaturase protein, suggesting the activation of the pre-existing inactive latent enzyme, possibly by a post-translational mechanism); Cyprinus carpio [Trueman 2000]
- stearoyl-CoA + 2 ferrocytochrome b5 + O2 + 2 H+ = oleoyl-CoA + 2 ferricytochrome b5 + 2 H2O (regioselectivity, substrate specificity, probably extra-plastidal); Picea glauca [Marillia 2002]
- stearoyl-CoA + 2 ferrocytochrome b5 + O2 + 2 H+ = oleoyl-CoA + 2 ferricytochrome b5 + 2 H2O (significant amounts of DELTA8-isomers are present); Psychrobacter urativorans [Russell 1978]
- stearoyl-CoA + 2 ferrocytochrome b5 + O2 + 2 H+ = oleoyl-CoA + 2 ferricytochrome b5 + 2 H2O (the DELTA9-desaturase SCD-1 introduces a cis-double bond into saturated fatty acids between carbons 9 and 10. Preferred substrates of SCD-1 are long-chain acyl-CoAs with 13 to 19 carbons, among them stearoyl-CoA and palmitoyl-CoA, the most abundant saturated fatty acid-CoA ester in mammalians. Dehydrogenation of the pro-R hydrogens at C9 and C10 requires molecular oxygen which is activated at the di-iron center and reduced to water. Two of the electrons transferred to molecular oxygen derive from the acyl-CoA substrate and two others from the di-iron center. The ferrous catalytic center is regenerated by electron transfer from cytochrome b5, which has been suggested to bind to a groove at the cytoplasmic domain and to transmit electrons via two histidine residues (H157 and H298) bridging the distance. Ferrocytochrome b5 is provided by cytochrome b5 reductase using NAD(P)H as co-substrate); Homo sapiens [Koeberle 2016]
- stearoyl-CoA + 2 ferrocytochrome b5 + O2 + 2 H+ = oleoyl-CoA + 2 ferricytochrome b5 + 2 H2O (the DELTA9-desaturase SCD-1 introduces a cis-double bond into saturated fatty acids between carbons 9 and 10. Preferred substrates of SCD-1 are long-chain acyl-CoAs with 13 to 19 carbons, among them stearoyl-CoA and palmitoyl-CoA, the most abundant saturated fatty acid-CoA ester in mammalians. Dehydrogenation of the pro-R hydrogens at C9 and C10 requires molecular oxygen which is activated at the di-iron center and reduced to water. Two of the electrons transferred to molecular oxygen derive from the acyl-CoA substrate and two others from the di-iron center. The ferrous catalytic center is regenerated by electron transfer from cytochrome b5, which has been suggested to bind to a groove at the cytoplasmic domain and to transmit electrons via two histidine residues bridging the distance. Ferrocytochrome b5 is provided by cytochrome b5 reductase using NAD(P)H as co-substrate); Mus musculus [Koeberle 2016]
- stearoyl-CoA + 2 ferrocytochrome b5 + O2 + 2 H+ = oleoyl-CoA + 2 ferricytochrome b5 + 2 H2O (the reducing equivalents required for the desaturation site seem to be supplied from NADPH via cytochrome b5 as electron carrier); Rattus norvegicus [Oshino 1971]
- stearoyl-CoA + 2 ferrocytochrome b5 + O2 + 2 H+ = oleoyl-CoA + 2 ferricytochrome b5 + 2 H2O (the synthesis is transcriptionally regulated by fat-free diet and sterols. Cholesterol-supplemented media as well as the transient transfection induces the expression of stearoyl-CoA desaturase RNA); Rattus norvegicus, Cricetinae [Mziaut 2001]
- stearoyl-CoA + 2 ferrocytochrome b5 + O2 + 2 H+ = oleoyl-CoA + 2 ferricytochrome b5 + 2 H2O the possible mechanism would be that dioxygen has to bind to both irons for effective two-electron transfer to the half-occupied antibonding pi orbitals of dioxygen to give a peroxide level intermediate; Spinacia oleracea [Yang 1999]

Natural substrates and products:
- Angus and Wagyu steers consuming high-roughage diets exhibit large differences in adipose tissue fatty acid composition, but there are no differences in terminal measures of CD activity or gene expression, overview; Bos taurus [Chung 2007]
- DesA3 is a membrane-bound stearoyl-CoA desaturase that works together with oxidoreductase Rv3230c, encoded by gene rv3230c, to produce oleic acid, an 55 essential constituent of mycobacterial membrane phospholipids and triglycerides; Mycobacterium tuberculosis, Mycobacterium tuberculosis H37Rv [Chang 2008]
- SCD1 catalyses the DELTA9 desaturation of 12-19 carbon saturated fatty acids to monounsaturated fatty acids; Mus musculus [Rodriguez-Cuenca 2016]
- aging human orbitofrontal cortex includes decreasing of polyunsaturated fatty acid composition associates increases in lipogenic gene expression and stearoyl-CoA desaturase activity, overview; Homo sapiens [McNamara 2008]
- biosynthesis of unsaturated fatty acids. Possible substrates: acyl-CoA, acyl-acyl-carrier and acyl chains of phospholipids. The substrate in vivo is saturated phospholipid; Psychrobacter urativorans [Foot 1983]
- decreased degradation of SCD is responsible for the increase in palmitoyl-CoA chain elongase activity in addition to increased transcription of SCD1 in the rats treated with clofibric acid, overview; Rattus norvegicus [Toyama 2007]
- due to a population-based, longitudinal cohort study of men, the risk of fracture is highest among men with the highest levels of SCD activity index, overview; Homo sapiens [Melhus 2008]
- enzyme SCD1 catalyzes the formation of a cis-double bond between the 9th and 10th carbons of stearoyl- or palmitoyl-CoA. The reaction requires molecular oxygen, which is activated by a diiron center, and cytochrome b5, which regenerates the di-iron center; Mus musculus [Bai 2015]
- heterologous expression in yeast shows that Dpu-DELTA9-KPSE produces E9 mono-unsaturated fatty acids of various chain lengths. When provided with the (7Z)-tetradec-7-enoate, it forms the (7Z,9E)-tetradec-7,9-dienoate unsaturated fatty acids, another biosynthetic intermediate that can be chain-shortened to (5Z,7Z)-dodeca-5,7-dienoate; Dendrolimus punctatus [Lienard 2010]
- in addition to molecular oxygen, the SCD1 reaction requires NAD(P)H, cytochrome b5 reductase, and cytochrome b5 through which the electrons flow to SCD and then to molecular O2, which is reduced to H2O; Homo sapiens, Mus musculus [ALJohani 2017]
- incorporation of the first unsaturation bond into saturated fatty acids; Cyprinus carpio [Tiku 1996]
- inhibition of the enzyme in cholesterol-fed hamsters leads to reduced overall body weight and adipose tissue deposition, while enzyme inhibition in absence of cholesterol does not. Enzyme inhibition induces hypercholesterinemia, overview; Mesocricetus auratus [Major 2008]
- key enzyme in the synthesis of unsaturated fatty acyl-CoAs; Rattus norvegicus, Cricetinae [Mziaut 2001]
- long-chain polyunsaturated fatty acid biosynthetic pathway; Mortierella alpina, Mortierella alpina CBS 528.72 / ATCC 32222 [MacKenzie 2002]
- mouse SCD3 isoform preferentially catalyzes palmitoleate synthesis; Mus musculus [ALJohani 2017]
- rate limiting-step in the cellular synthesis of monounsaturated fatty acids mainly oleate and palmitoleate; Homo sapiens [Choi 2001]
- rate-limiting enzyme in the biosynthesis of monounsaturated fatty acids; Mus musculus [Miyazaki 2001]
- role of SCD1 in fatty acid metabolism in HepG2 cells, the desaturation systems in Hep-G2 cells are strongly compartmentalized, effects of SCD1 inhibition on fatty acid composition in HepG2 cells occur through changes in the dynamics of the fatty acid metabolic network and not through transcriptional regulatory mechanisms, overview; Homo sapiens [Yee 2008]
- palmitoyl-CoA + 2 ferrocytochrome b5 + O2 + 2 H+ -> palmitoleoyl-CoA + 2 ferricytochrome b5 + 2 H2O; Mus musculus, Homo sapiens, Bos taurus, Tigriopus kingsejongensis [Koeberle 2016, Aardema 2017, Sun 2015, Jung 2016, Bai 2015, Lyn 2014, Chen 2016, ALJohani 2017]
- palmitoyl-CoA + AH2 + O2 -> palmitoleoyl-CoA + A + H2O; Mus musculus [Miyazaki 2001]
- palmitoyl-CoA + ferrocytochrome b5 + O2 + 2 H+ -> palmitoleoyl-CoA + ferricytochrome b5 + 2 H2O (a key step in triglyceride synthesis in the fatty acid metabolic network); Homo sapiens [Yee 2008]
- stearate + AH2 + O2 -> oleate + A + 2 H2O; Psychrobacter urativorans [Russell 1978]
- stearate + AH2 + O2 -> oleate + A + 2 H2O (biosynthesis of unsaturated fatty acid, synthesis of triacylglycerol from oleate); Rattus norvegicus [Jeffcoat 1977b]
- stearoyl-acyl-carrier protein + AH2 + O2 -> oleoyl-acyl-carrier protein + A + H2O (key regulator of fatty acid desaturation of carbons 9 and 10); Arabidopsis sp. [Kachroo 2001]
- stearoyl-acyl-carrier protein + AH2 + O2; comment, then products: insertion of a cis double bond between the 9 and 10 position, essential step in fatty acid biosynthesis oleoyl-acyl-carrier protein + A + H2O; Spinacia oleracea [Yang 1999]
- stearoyl-CoA + 2 ferrocytochrome b5 + O2 + 2 H+ -> oleoyl-CoA + 2 ferricytochrome b5 + 2 H2O; Mus musculus, Homo sapiens, Bos taurus, Tigriopus kingsejongensis [Koeberle 2016, Aardema 2017, Sun 2015, Iwai 2016, Jung 2016, Yang 2017, Bai 2015, Lyn 2014, Chen 2016, ALJohani 2017]
- stearoyl-CoA + AH2 + O2 -> oleoyl-CoA + A + H2O; Mycolicibacterium phlei, Rattus norvegicus, Rattus norvegicus Long-Evans, Gallus gallus, Mus musculus [Fulco 1964, Oshino 1971, Strittmatter 1974, Joshi 1981, Strittmatter 1978, Sreekrishna 1980, Scott 1979, Miyazaki 2001]
- stearoyl-CoA + AH2 + O2 -> oleoyl-CoA + A + H2O (also other fatty acyl-CoA substrates); Rattus norvegicus [Jones 1981]
- stearoyl-CoA + AH2 + O2 -> oleoyl-CoA + A + H2O (oleic acid biosynthesis); Fusarium oxysporum [Wilson 1978]
- stearoyl-CoA + ferrocytochrome b5 + O2 + H+ -> oleoyl-CoA + ferricytochrome b5 + H2O; Mus musculus, Homo sapiens, Rattus norvegicus, Bos taurus [Xin 2008, Liu 2007, Toyama 2007, Lengi 2007, Goren 2008, Stamatikos 2013, Yang 2013, Nashed 2012]
- stearoyl-CoA + ferrocytochrome b5 + O2 + H+ -> oleoyl-CoA + ferricytochrome b5 + H2O (a key step in triglyceride synthesis in the fatty acid metabolic network); Homo sapiens [Yee 2008]
- stearoyl-CoA + ferrocytochrome b5 + O2 + H+ -> oleoyl-CoA + ferricytochrome b5 + H2O (essential enzyme activity, regulation mechanism, overview); Mycobacterium tuberculosis, Mycobacterium tuberculosis H37Rv [Chang 2008]
- stearoyl-CoA + ferrocytochrome b5 + O2 + H+ -> oleoyl-CoA + ferricytochrome b5 + H2O (rate-limiting enzyme involved in the synthesis of monounsaturated fatty acids, deficiency of isozyme SCD1 leads to activation of the metabolic pathways that promote fatty acid beta-oxidation in mice, enzyme regulation in the heart in a hormone-dependent fashion, overview); Mus musculus [Dobrzyn 2008a]
- stearoyl-CoA + ferrocytochrome b5 + O2 + H+ -> oleoyl-CoA + ferricytochrome b5 + H2O (rate-limiting enzyme involved in the synthesis of monounsaturated fatty acids, hepatic SCD1 activity may regulate fat accumulation in the liver and possibly protects from insulin resistance in obesity, overview); Homo sapiens [Stefan 2008]
- stearoyl-CoA + ferrocytochrome b5 + O2 + H+ -> oleoyl-CoA + ferricytochrome b5 + H2O (rate-limiting enzyme involved in the synthesis of monounsaturated fatty acids, it is also involved in familial combined hyperlipidemia, fatty acid desaturation index, overview); Homo sapiens [Mar-Heyming 2008]
- stearoyl-CoA + ferrocytochrome b5 + O2 + H+ -> oleoyl-CoA + ferricytochrome b5 + H2O (rate-limiting enzyme involved in the synthesis of monounsaturated fatty acids, key enzyme in lipid metabolism and energy expenditure in mammals, overview); Mesocricetus auratus [Wang 2008]
- stearoyl-CoA + ferrocytochrome b5 + O2 + H+ -> oleoyl-CoA + ferricytochrome b5 + H2O (rate-limiting enzyme involved in the synthesis of monounsaturated fatty acids, overview); Bos taurus [Pavan 2007]
- stearoyl-CoA + ferrocytochrome b5 + O2 + H+ -> oleoyl-CoA + ferricytochrome b5 + H2O (rate-limiting enzyme involved in the synthesis of monounsaturated fatty acids, which plays an important role in lipid metabolism and body weight control, overview); Homo sapiens [Zhao 2007]
- stearoyl-CoA + ferrocytochrome b5 + O2 + H+ -> oleoyl-CoA + ferricytochrome b5 + H2O (stearoyl-CoA desaturase 2 is uniquely and absolutely required for adipogenesis, SCD2 also controls the maintenance of adipocyte-specific gene expression in fully differentiated 3T3-L1 adipocytes, including the expression of SCD1, polysome profile analysis, overview); Mus musculus [Christianson 2008]
- stearoyl-CoA + ferrocytochrome b5 + O2 + H+ -> oleoyl-CoA + ferricytochrome b5 + H2O (stearoyl-CoA desaturase converts saturated to monounsaturated fatty acids and is a key enzyme in lipogenesis, elevated levels of endogenous lipogenesis increase the risk of fracture and suggest a role for saturated fat in the pathogenesis of osteoporosis); Homo sapiens [Melhus 2008]
- stearoyl-CoA + ferrocytochrome b5 + O2 + H+ -> oleoyl-CoA + ferricytochrome b5 + H2O (the enzyme catalyzes the desaturation from saturated to monounsaturated fatty acids); Homo sapiens [Paillard 2008]

Enzyme: EC 1.14.19.1: stearoyl-CoA 9-desaturase.
Protein:
- SCD (O00767); Homo sapiens [Scaglia 2005b, Goren 2008, Wu 2010, Takahashi 2013, Koeberle 2016, Sun 2015, Ma 2017, Yang 2017, Poliakov 2017, Lyn 2014, Chen 2016]
- SCD (O00767), SCD5 (Q86SK9); Homo sapiens [ALJohani 2017]
- SCD (Q9TT94); Bos taurus [Aardema 2017]
- SCD (Q9TT94) (steers); Bos taurus [Pavan 2007]
- SCD1 (A7LCI9), SCD2 (A7LCJ0), SCD (Q64420) (SCD1 (A7LCI9): gene SCD1; male hamsters, isozyme SCD1; SCD2 (A7LCJ0): gene SCD2; male hamsters, isozyme SCD2; SCD (Q64420): gene SCD3 or FAR-17c; male hamsters, isozyme SCD3); Mesocricetus auratus [Wang 2008]
- Scd1 (P07308) (Sprague-Dawley rats); Rattus norvegicus [Mainieri 2006]
- Scd1 (P07308), Scd2 (Q6P7B9) (Scd1 (P07308): SCD1; Scd2 (Q6P7B9): SCD2); Rattus norvegicus [Toyama 2007]
- Scd1 (P13516); Mus musculus [Koeberle 2016, Sun 2015, Iwai 2016, Rodriguez-Cuenca 2016]
- Scd1 (P13516), Scd3 (Q99PL7); Mus musculus [Bai 2015]
- Scd2 (P13011) (ob/ob mice, isoform SCD4, tissue-specific regulation by leptin and dietary factors); Mus musculus [Miyazaki 2003]
- Scd2 (P13011), Scd1 (P13516), Scd3 (Q8BNZ5), Scd4 (Q8CFY4); Mus musculus [ALJohani 2017]
- Scd2 (P13011), Scd1 (P13516), Scd3 (Q99PL7) (Scd2 (P13011): Rj:NMRI mice; Scd1 (P13516): Rj:NMRI mice; Scd3 (Q99PL7): Rj:NMRI mice); Mus musculus, Mus musculus Rj:NMRI [Mutch 2005]
- Scd2 (P13011), Scd1 (P13516), Scd4 (Q6T707), Scd3 (Q99PL7); Mus musculus [Dobrzyn 2006a]
- SCD5 (Q2KIA4), SCD (Q9TT94) (SCD5 (Q2KIA4): isozyme SCD5; isozyme SCD5; SCD (Q9TT94): isozyme SCD1; isozyme SCD1); Bos taurus [Lengi 2007]
- SCD5 (Q86SK9) (hSCD1 cloned from a human liver cDNA library; SCD5 (Q86SK9): hSCD5 cloned from a human brain cDNA library); Homo sapiens [Wang 2005]

References:
[Fulco 1964] Fulco, A.J.; Bloch, K. Cofactor requirements for the formation of DELTA9-unsaturated fatty acids in Mycobacterium phlei (1964), J. Biol. Chem., 239, 993-997.
[Oshino 1971] Oshino, N.; Imai, Y.; Sato, R. A function of cytochrome b5 in fatty acid desaturation by rat liver microsomes (1971), J. Biochem., 69, 155-167.
[Strittmatter 1974] Strittmatter, P.; Spatz, L.; Corcoran, D.; Rogers, M.J.; Setlow, B.; Redline, R. Purification and properties of rat liver microsomal stearyl coenzyme A desaturase (1974), Proc. Natl. Acad. Sci. USA, 71, 4565-4569.
[Joshi 1981] Joshi, V.C.; Prasad, M.R.; Sreekrishna, K. Terminal enzyme of stearoyl-CoA desaturation from chicken liver (1981), Methods Enzymol., 71, 252-258.
[Jones 1981] Jones, D.P.; Gaylor, J.L. A non-substrate-binding protein that stimulates microsomal stearyl-CoA desaturase (1981), Methods Enzymol., 71, 258-263.
[Strittmatter 1978] Strittmatter, P.; Enoch, H.G. Purification of stearyl-CoA desaturase from liver (1978), Methods Enzymol., 52, 188-193.
[Fujiwara 1983] Fujiwara, Y.; Okayasu, T.; Ishibashi, T.; Imai, Y. Immunochemical evidence for the enzymatic difference of DELTA6-desaturase from DELTA9- and DELTA5-desaturase in rat liver microsomes (1983), Biochem. Biophys. Res. Commun., 110, 36-41.
[Foot 1983] Foot, M.; Jeffcoat, R.; Russell, N. Some properties, including the substrate in vivo, of the DELTA9-desaturase in Micrococcus cryophilus (1983), Biochem. J., 209, 345-353.
[Wilson 1978] Wilson, A.C.; Miller, R.W. Growth temperature-dependent stearoyl coenzyme A desaturase activity of Fusarium oxysporum microsomes (1978), Can. J. Biochem., 56, 1109-1114.
[Sreekrishna 1980] Sreekrishna, K.; Joshi, V.C. Inhibition of the microsomal stearoyl coenyme A desaturation by divalent copper and its chelates (1980), Biochim. Biophys. Acta, 619, 267-273.
[Scott 1979] Scott, W.; Foote, J.L. The inhibition of stearoyl-coenzyme A desaturase by phenyllactate and phenylpyruvate (1979), Biochim. Biophys. Acta, 573, 197-200.
[Russell 1978] Russell, N.J. The positional specificity of a desaturase in the psychrophilic bacterium Micrococcus cryophilus (ATCC 15174) (1978), Biochim. Biophys. Acta, 531, 179-186.
[Jeffcoat 1977b] Jeffcoat, R. The physiological role and control of mammalian fatty acyl-coenzyme A desaturases (1977), Biochem. Soc. Trans., 5, 811-818.
[Prasad 1979] Prasad, M.R.; Joshi, V.C. Purification and properties of hen liver microsomal terminal enzyme involved in stearoyl coenzyme A desaturation and its quantitation in neonatal chicks (1979), J. Biol. Chem., 254, 6362-6369.
[Trueman 2000] Trueman, R.J.; Tiku, P.E.; Caddick, M.X.; Cossins, A.R. Thermal thresholds of lipid restructuring and DELTA9-desaturase expression in the liver of carp (Cyprinus carpio L.) (2000), J. Exp. Biol., 203, 641-650.
[Mziaut 2001] Mziaut, H.; Korza, G.; Elkahloun, A.G.; Ozols, J. Induction of stearoyl CoA desaturase is associated with high-level induction of emerin RNA (2001), Biochem. Biophys. Res. Commun., 282, 910-915.
[Choi 2001] Choi, Y.; Park, Y.; Pariza, M.W.; Ntambi, J.M. Regulation of stearoyl-CoA desaturase activity by the trans-10,cis-12 isomer of conjugated linoleic acid in HepG2 cells (2001), Biochem. Biophys. Res. Commun., 284, 689-693.
[MacKenzie 2002] MacKenzie, D.A.; Carter, A.T.; Wongwathanarat, P.; Eagles, J.; Salt, J.; Archer, D.B. A third fatty acid DELTA9-desaturase from Mortierella alpina with a different substrate specificity to ole1p and ole2p (2002), Microbiology, 148, 1725-1735.
[Marillia 2002] Marillia, E.F.; Giblin, E.M.; Covello, P.S.; Taylor, D.C. A desaturase-like protein from white spruce is a DELTA9 desaturase (2002), FEBS Lett., 526, 49-52.
[Tiku 1996] Tiku, P.E.; Gracey, A.Y.; Macartney, A.I.; Beynon, R.J.; Cossins, A.R. Cold-induced expression of DELTA9-desaturase in carp by transcriptional and posttranslational mechanisms (1996), Science, 271, 815-818.
[Macartney 1996] Macartney, A.I.; Tiku, P.E.; Cossins, A.R. An isothermal induction of DELTA9-desaturase in cultured carp hepatocytes (1996), Biochim. Biophys. Acta, 1302, 207-216.
[Yang 1999] Yang, Y.S.; Broadwater, J.A.; Pulver, S.C.; Fox, B.G.; Solomon, E.I. Circular dichroism and magnetic circular dichroism studies of the reduced binuclear non-heme iron site of stearoyl-ACP DELTA9-desaturase: substrate binding and comparison to ribonucleotide reductase (1999), J. Am. Chem. Soc., 121, 2770-2783.
[Miyazaki 2001] Miyazaki, M.; Kim, H.J.; Man, W.C.; Ntambi, J.M. Oleoyl-CoA is the major de novo product of stearoyl-CoA desaturase 1 gene isoform and substrate for the biosynthesis of the Harderian gland 1-alkyl-2,3-diacylglycerol (2001), J. Biol. Chem., 276, 39455-39461.
[Kachroo 2001] Kachroo, P.; Shanklin, J.; Shah, J.; Whittle, E.J.; Klessig, D.F. A fatty acid desaturase modulates the activation of defense signaling pathways in plants (2001), Proc. Natl. Acad. Sci. USA, 98, 9448-9453.
[Miyazaki 2003] Miyazaki, M.; Jacobson, M.J.; Man, W.C.; Cohen, P.; Asilmaz, E.; Friedman, J.M.; Ntambi, J.M. Identification and characterization of murine SCD4, a novel heart-specific stearoyl-CoA desaturase isoform regulated by leptin and dietary factors (2003), J. Biol. Chem., 278, 33904-33911.
[Wang 2005] Wang, J.; Yu, L.; Schmidt, R.E.; Su, C.; Huang, X.; Gould, K.; Cao, G. Characterization of HSCD5, a novel human stearoyl-CoA desaturase unique to primates (2005), Biochem. Biophys. Res. Commun., 332, 735-742.
[Dobrzyn 2006a] Dobrzyn, P.; Dobrzyn, A. Stearoyl-CoA desaturase: a new therapeutic target of liver steatosis (2006), Drug Develop. Res., 67, 643-650.
[Mutch 2005] Mutch, D.M.; Grigorov, M.; Berger, A.; Fay, L.B.; Roberts, M.A.; Watkins, S.M.; Williamson, G.; German, J.B. An integrative metabolism approach identifies stearoyl-CoA desaturase as a target for an arachidonate-enriched diet (2005), FASEB J., 19, 599-601.
[Mainieri 2006] Mainieri, D.; Summermatter, S.; Seydoux, J.; Montani, J.P.; Rusconi, S.; Russell, A.P.; Boss, O.; Buchala, A.J.; Dulloo, A.G. A role for skeletal muscle stearoyl-CoA desaturase 1 in control of thermogenesis (2006), FASEB J., 20, 1751-1753.
[Chung 2007] Chung, K.Y.; Lunt, D.K.; Kawachi, H.; Yano, H.; Smith, S.B. Lipogenesis and stearoyl-CoA desaturase gene expression and enzyme activity in adipose tissue of short- and long-fed Angus and Wagyu steers fed corn- or hay-based diets (2007), J. Anim. Sci., 85, 380-387.
[Scaglia 2005b] Scaglia, N.; Igal, R.A. Stearoyl-CoA desaturase is involved in the control of proliferation, anchorage-independent growth, and survival in human transformed cells (2005), J. Biol. Chem., 280, 25339-25349.
[Dobrzyn 2008a] Dobrzyn, P.; Sampath, H.; Dobrzyn, A.; Miyazaki, M.; Ntambi, J.M. Loss of stearoyl-CoA desaturase 1 inhibits fatty acid oxidation and increases glucose utilization in the heart (2008), Am. J. Physiol. Endocrinol. Metab., 294, E357-E364.
[Mar-Heyming 2008] Mar-Heyming, R.; Miyazaki, M.; Weissglas-Volkov, D.; Kolaitis, N.A.; Sadaat, N.; Plaisier, C.; Pajukanta, P.; Cantor, R.M.; de Bruin, T.W.; Ntambi, J.M.; Lusis, A.J. Association of stearoyl-CoA desaturase 1 activity with familial combined hyperlipidemia (2008), Arterioscler. Thromb. Vasc. Biol., 28, 1193-1199.
[Zhao 2007] Zhao, H.; Serby, M.D.; Smith, H.T.; Cao, N.; Suhar, T.S.; Surowy, T.K.; Camp, H.S.; Collins, C.A.; Sham, H.L.; Liu, G. Discovery of 1-(4-phenoxypiperidin-1-yl)-2-arylaminoethanone stearoyl-CoA desaturase 1 inhibitors (2007), Bioorg. Med. Chem. Lett., 17, 3388-3391.
[Xin 2008] Xin, Z.; Zhao, H.; Serby, M.D.; Liu, B.; Liu, M.; Szczepankiewicz, B.G.; Nelson, L.T.; Smith, H.T.; Suhar, T.S.; Janis, R.S.; Cao, N.; Camp, H.S.; Collins, C.A.; Sham, H.L.; Surowy, T.K.; Liu, G. Discovery of piperidine-aryl urea-based stearoyl-CoA desaturase 1 inhibitors (2008), Bioorg. Med. Chem. Lett., 18, 4298-4302.
[Stefan 2008] Stefan, N.; Peter, A.; Cegan, A.; Staiger, H.; Machann, J.; Schick, F.; Claussen, C.D.; Fritsche, A.; Haering, H.U.; Schleicher, E. Low hepatic stearoyl-CoA desaturase 1 activity is associated with fatty liver and insulin resistance in obese humans (2008), Diabetologia, 51, 648-656.
[Pavan 2007] Pavan, E.; Duckett, S.K. Corn oil supplementation to steers grazing endophyte-free tall fescue. II. Effects on longissimus muscle and subcutaneous adipose fatty acid composition and stearoyl-CoA desaturase activity and expression (2007), J. Anim. Sci., 85, 1731-1740.
[Chang 2008] Chang, Y.; Wesenberg, G.; Bingman, C.A.; Fox, B.G. In vivo inactivation of mycobacterial integral membrane stearoyl-CoA desaturase DesA3 by a C-terminal specific degradation process (2008), J. Bacteriol., 190, 6686-6696.
[Christianson 2008] Christianson, J.L.; Nicoloro, S.; Straubhaar, J.; Czech, M.P. Stearoyl-CoA desaturase 2 is required for peroxisome proliferator-activated receptor gamma expression and adipogenesis in cultured 3T3-L1 cells (2008), J. Biol. Chem., 283, 2906-2916.
[Major 2008] Major, C.A.; Ryan, K.; Bennett, A.J.; Lock, A.L.; Bauman, D.E.; Salter, A.M. Inhibition of stearoyl CoA desaturase activity induces hypercholesterolemia in the cholesterol-fed hamster (2008), J. Lipid Res., 49, 1456-1465.
[Yee 2008] Yee, J.K.; Mao, C.S.; Hummel, H.S.; Lim, S.; Sugano, S.; Rehan, V.K.; Xiao, G.; Lee, W.N. Compartmentalization of stearoyl-CoA desaturase enzyme-1 activity in HepG2 cells (2008), J. Lipid Res., 49, 2124-2134.
[Liu 2007] Liu, G.; Lynch, J.K.; Freeman, J.; Liu, B.; Xin, Z.; Zhao, H.; Serby, M.D.; Kym, P.R.; Suhar, T.S.; Smith, H.T.; Cao, N.; Yang, R.; Janis, R.S.; Krauser, J.A.; Cepa, S.P.; Beno, D.W.; Sham, H.L.; Collins, C.A.; Surowy, T.K.; Camp, H.S. Discovery of potent, selective, orally bioavailable stearoyl-CoA desaturase 1 inhibitors (2007), J. Med. Chem., 50, 3086-3100.
[Toyama 2007] Toyama, T.; Kudo, N.; Mitsumoto, A.; Hibino, Y.; Tsuda, T.; Kawashima, Y. Stearoyl-CoA desaturase activity is elevated by the suppression of its degradation by clofibric acid in the liver of rats (2007), J. Pharmacol. Sci., 103, 383-390.
[Lengi 2007] Lengi, A.J.; Corl, B.A. Identification and characterization of a novel bovine stearoyl-CoA desaturase isoform with homology to human SCD5 (2007), Lipids, 42, 499-508.
[Wang 2008] Wang, J.; Yu, L.; Wang, H.; Gao, Y.; Schrementi, J.P.; Porter, R.K.; Yurek, D.A.; Kuo, M.; Suen, C.S.; Cao, G.; Bean, J.S.; Kauffman, R.F.; Qian, Y. Identification and characterization of hamster stearoyl-CoA desaturase isoforms (2008), Lipids, 43, 197-205.
[Paillard 2008] Paillard, F.; Catheline, D.; Duff, F.L.; Bouriel, M.; Deugnier, Y.; Pouchard, M.; Daubert, J.C.; Legrand, P. Plasma palmitoleic acid, a product of stearoyl-coA desaturase activity, is an independent marker of triglyceridemia and abdominal adiposity (2008), Nutr. Metab. Cardiovasc. Dis., 18, 436-440.
[Melhus 2008] Melhus, H.; Riserus, U.; Warensjoe, E.; Wernroth, L.; Jensevik, K.; Berglund, L.; Vessby, B.; Michaelsson, K. A high activity index of stearoyl-CoA desaturase is associated with increased risk of fracture in men (2008), Osteoporos. Int., 19, 929-934.
[McNamara 2008] McNamara, R.K.; Liu, Y.; Jandacek, R.; Rider, T.; Tso, P. The aging human orbitofrontal cortex: decreasing polyunsaturated fatty acid composition and associated increases in lipogenic gene expression and stearoyl-CoA desaturase activity (2008), Prostaglandins Leukot. Essent. Fatty Acids, 78, 293-304.
[Goren 2008] Goren, M.A.; Fox, B.G. Wheat germ cell-free translation, purification, and assembly of a functional human stearoyl-CoA desaturase complex (2008), Protein Expr. Purif., 62, 171-178.
[Lienard 2010] Lienard, M.A.; Lassance, J.M.; Wang, H.L.; Zhao, C.H.; Piskur, J.; Johansson, T.; Loefstedt, C. Elucidation of the sex-pheromone biosynthesis producing 5,7-dodecadienes in Dendrolimus punctatus (Lepidoptera: Lasiocampidae) reveals DELTA 11- and DELTA 9-desaturases with unusual catalytic properties (2010), Insect Biochem. Mol. Biol., 40, 440-452.
[Wu 2010] Wu, Z.; Li, D.; Gou, K. Overexpression of stearoyl-CoA desaturase-1 results in an increase of conjugated linoleic acid (CLA) and n-7 fatty acids in 293 cells (2010), Biochem. Biophys. Res. Commun., 398, 473-476.
[Stamatikos 2013] Stamatikos, A.D.; Paton, C.M. Role of stearoyl-CoA desaturase-1 in skeletal muscle function and metabolism (2013), Am. J. Physiol. Endocrinol. Metab., 305, E767-E775.
[Yang 2013] Yang, S.M.; Tang, Y.; Zhang, R.; Lu, H.; Kuo, G.H.; Gaul, M.D.; Li, Y.; Ho, G.; Conway, J.G.; Liang, Y.; Lenhard, J.M.; Demarest, K.T.; Murray, W.V. 4-Bicyclic heteroaryl-piperidine derivatives as potent, orally bioavailable stearoyl-CoA desaturase-1 (SCD1) inhibitors. Part 1: urea-based analogs (2013), Bioorg. Med. Chem. Lett., 23, 6773-6776.
[Nashed 2012] Nashed, M.; Chisholm, J.W.; Igal, R.A. Stearoyl-CoA desaturase activity modulates the activation of epidermal growth factor receptor in human lung cancer cells (2012), Exp. Biol. Med. (Maywood), 237, 1007-1017.
[Takahashi 2013] Takahashi, H.; Nakayama, R.; Hayashi, S.; Nemoto, T.; Murase, Y.; Nomura, K.; Takahashi, T.; Kubo, K.; Marui, S.; Yasuhara, K.; Nakamura, T.; Sueo, T.; Takahashi, A.; Tsutsumiuchi, K.; Ohta, T.; Kawai, A.; Sugita, S.; Yamamoto, S.; Kobayashi, T.; Honda, H.; Yoshida, T.; Hasegawa, T. Macrophage migration inhibitory factor and stearoyl-CoA desaturase 1: potential prognostic markers for soft tissue sarcomas based on bioinformatics analyses (2013), PLoS ONE, 8, e78250.
[Koeberle 2016] Koeberle, A.; Loeser, K.; Thuermer, M. Stearoyl-CoA desaturase-1 and adaptive stress signaling (2016), Biochim. Biophys. Acta, 1861, 1719-1726 .
[Aardema 2017] Aardema, H.; van Tol, H.T.A.; Wubbolts, R.W.; Brouwers, J.F.H.M.; Gadella, B.M.; Roelen, B.A.J. Stearoyl-CoA desaturase activity in bovine cumulus cells protects the oocyte against saturated fatty acid stress (2017), Biol. Reprod., 96, 982-992 .
[Sun 2015] Sun, S.; Zhang, Z.; Pokrovskaia, N.; Chowdhury, S.; Jia, Q.; Chang, E.; Khakh, K.; Kwan, R.; McLaren, D.G.; Radomski, C.C.; Ratkay, L.G.; Fu, J.; Dales, N.A.; Winther, M.D. Discovery of triazolone derivatives as novel, potent stearoyl-CoA desaturase-1 (SCD1) inhibitors (2015), Bioorg. Med. Chem., 23, 455-465 .
[Iwai 2016] Iwai, T.; Kume, S.; Chin-Kanasaki, M.; Kuwagata, S.; Araki, H.; Takeda, N.; Sugaya, T.; Uzu, T.; Maegawa, H.; Araki, S.I. Stearoyl-CoA desaturase-1 protects cells against lipotoxicity-mediated apoptosis in proximal tubular cells (2016), Int. J. Mol. Sci., 17, E1868 .
[Ma 2017] Ma, M.K.F.; Lau, E.Y.T.; Leung, D.H.W.; Lo, J.; Ho, N.P.Y.; Cheng, L.K.W.; Ma, S.; Lin, C.H.; Copland, J.A.; Ding, J.; Lo, R.C.L.; Ng, I.O.L.; Lee, T.K.W. Stearoyl-CoA desaturase regulates sorafenib resistance via modulation of ER stress-induced differentiation (2017), J. Hepatol., 67, 979-990 .
[Jung 2016] Jung, W.; Kim, E.J.; Han, S.J.; Choi, H.G.; Kim, S. Characterization of stearoyl-CoA desaturases from a psychrophilic antarctic copepod, Tigriopus kingsejongensis (2016), Mar. Biotechnol., 18, 564-574 .
[Yang 2017] Yang, C.; Lim, W.; Bazer, F.W.; Song, G. Oleic acid stimulation of motility of human extravillous trophoblast cells is mediated by stearoyl-CoA desaturase-1 activity (2017), Mol. Hum. Reprod., 23, 755-770 .
[Bai 2015] Bai, Y.; McCoy, J.G.; Levin, E.J.; Sobrado, P.; Rajashankar, K.R.; Fox, B.G.; Zhou, M. X-ray structure of a mammalian stearoyl-CoA desaturase (2015), Nature, 524, 252-256 .
[Rodriguez-Cuenca 2016] Rodriguez-Cuenca, S.; Whyte, L.; Hagen, R.; Vidal-Puig, A.; Fuller, M. Stearoyl-CoA desaturase 1 Is a key determinant of membrane lipid composition in 3T3-L1 adipocytes (2016), PLoS ONE, 11, e0162047 .
[Poliakov 2017] Poliakov, E.; Samuel, W.; Duncan, T.; Gutierrez, D.B.; Mata, N.L.; Redmond, T.M. Inhibitory effects of fenretinide metabolites N-[4-methoxyphenyl]retinamide (MPR) and 4-oxo-N-(4-hydroxyphenyl)retinamide (3-keto-HPR) on fenretinide molecular targets beta-carotene oxygenase 1, stearoyl-CoA desaturase 1 and dihydroceramide DELTA4-desaturase 1 (2017), PLoS ONE, 12, e0176487 .
[Lyn 2014] Lyn, R.K.; Singaravelu, R.; Kargman, S.; OHara, S.; Chan, H.; Oballa, R.; Huang, Z.; Jones, D.M.; Ridsdale, A.; Russell, R.S.; Partridge, A.W.; Pezacki, J.P. Stearoyl-CoA desaturase inhibition blocks formation of hepatitis C virus-induced specialized membranes (2014), Sci. Rep., 4, 4549 .
[Chen 2016] Chen, L.; Ren, J.; Yang, L.; Li, Y.; Fu, J.; Li, Y.; Tian, Y.; Qiu, F.; Liu, Z.; Qiu, Y. Stearoyl-CoA desaturase-1 mediated cell apoptosis in colorectal cancer by promoting ceramide synthesis (2016), Sci. Rep., 6, 19665 .
[ALJohani 2017] ALJohani, A.M.; Syed, D.N.; Ntambi, J.M. Insights into stearoyl-CoA desaturase-1 regulation of systemic metabolism (2017), Trends Endocrinol. Metab., 28, 831-842 .